# RABGAP1L (RAB GTPase activating protein 1 like)

Organism: Homo sapiens
Source: OmniPath curated transcription factor targets

Targets, with the resources that list them (8):
- CCND1 (cyclin D1): KEGG
- CDK1 (cyclin dependent kinase 1): KEGG
- CDKN1A (cyclin dependent kinase inhibitor 1A): KEGG
- ERBB2 (erb-b2 receptor tyrosine kinase 2): KEGG
- NFKB2 (nuclear factor kappa B subunit 2): KEGG
- NOTCH1 (notch receptor 1): KEGG
- RBPJL (recombination signal binding protein for immunoglobulin kappa J region like): KEGG
- SLC12A9 (solute carrier family 12 member 9): KEGG
